TACR2 (tachykinin receptor 2)
Signalling relations curated in SPIKE. Organism: Homo sapiens.

Member of: Rhodopsin-beta (family)